Acsm5, acyl-CoA synthetase medium-chain family member 5 (Rattus norvegicus)

Lipid-related gene in the LIPID MAPS Proteome Database (LMP013446). Gene ID 361637. UniProt Q6AYT9.

Synonyms: Cc1-38; Aa2-174; RGD1309578;
Alternate names: acyl-coenzyme A synthetase ACSM5, mitochondrial;
Map Location: 1q35
EC Number: 6.2.1.2
Catalytic Activity: ATP + a carboxylate + CoA = AMP + diphosphate + an acyl-CoA.
Cofactor: Name=Mg(2+); Xref=ChEBI:CHEBI:18420; Evidence= ; Name=Mn(2+); Xref=ChEBI:CHEBI:29035; Evidence= ;
Function: Has medium-chain fatty acid:CoA ligase activity with broad substrate specificity (in vitro). Acts on acids from C(4) to C(11) and on the corresponding 3-hydroxy- and 2,3- or 3,4- unsaturated acids (in vitro) (By similarity)
Similarity: Belongs to the ATP-dependent AMP-binding enzyme family
Subcellular Location: Mitochondrion matrix .
KEGG pathways: Butanoate metabolism; Metabolic pathways
GO function: ATP binding (IEA); butyrate-CoA ligase activity (IEA); GTP binding (IEA); metal ion binding (IEA)
GO process: fatty acid metabolic process (IEA)
GO component: mitochondrion (IEA)
Domains: AMP-binding enzyme C-terminal domain; AMP-binding, conserved site; AMP-dependent synthetase/ligase